Relations between molecules in a Homo sapiens pathway from PANTHER.
These relations were computed from reaction records, so a cited paper may support only one of the underlying steps.

1-phosphatidyl-1D-myo-inositol 3,4,5-trisphosphate affects PDPK1 [PMID 17373657, 17988211, 18226095].
AKT1 changes the state of GSK3B [PMID 7980435, 8524413, 8985174, 9478990, 9582355, 9712142 and 361 more].
ARAF changes the state of MAP2K1 [PMID 7565670, 7565795, 7731720, 7731726, 7929275, 7935411 and 144 more]; MAP2K2 [PMID 7565670, 7565795, 7731720, 7929275, 7935411, 8051079 and 39 more].
BRAF changes the state of MAP2K1 [PMID 1330321, 7565670, 7565795, 7706312, 7731720, 7731726 and 191 more]; MAP2K2 [PMID 7565670, 7565795, 7706312, 7731720, 7760801, 7760835 and 136 more].
Each of CDC42, RHOB, RHOC changes the state of RAC1, RAC2, RAC3.
GRB2 changes the state of HRAS [PMID 1371879, 1377053, 1379346, 1460037, 1532814, 1549362 and 247 more]; KRAS [PMID 1371879, 1377053, 1460037, 1532814, 1569084, 1604323 and 143 more]; NRAS [PMID 1371879, 1377053, 1379346, 1460037, 1532814, 1569084 and 142 more].
HRAS changes the state of ARAF [PMID 7758431, 11399424, 12461567, 15220003, 15221855, 15541651 and 5 more]; BRAF [PMID 1386920, 7758431, 8073291, 8601312, 9560161, 11278445 and 39 more]; MAP3K1, MAP3K4, MAP3K7CL, PIK3C3, PIK3CD, PIK3CG, RGL1, RGL2, TIAM1; PIK3CA [PMID 1375946, 1381348, 1652056, 1718989, 7499247, 7513258 and 55 more]; PIK3CB [PMID 8052307]; RAF1 [PMID 1386920, 1639773, 1708096, 1990291, 1996324, 7758431 and 49 more]; RALGDS [PMID 9550702, 15034142].
Each of KRAS, NRAS changes the state of ARAF [PMID 7758431, 11399424, 12461567, 15220003, 15221855, 15541651 and 5 more]; BRAF [PMID 1386920, 7758431, 8073291, 8601312, 9560161, 11278445 and 39 more]; MAP3K1, MAP3K4, MAP3K7CL, PIK3C3, PIK3CD, PIK3CG, RGL1, RGL2, TIAM1; PIK3CA [PMID 1652056, 7982920, 8052307, 9029085, 9307042, 9593664 and 23 more]; PIK3CB [PMID 8052307]; RAF1 [PMID 1386920, 1639773, 1708096, 1990291, 1996324, 7758431 and 45 more]; RALGDS [PMID 9550702, 15034142].
MAP2K1 changes the state of MAPK1 [PMID 1330321, 1381507, 3287375, 7559390, 7651428, 7898932 and 983 more]; MAPK3 [PMID 1330321, 1381507, 1835084, 3287375, 7535768, 7559390 and 1109 more].
MAP2K2 changes the state of MAPK1 [PMID 1330321, 1381507, 3287375, 7559390, 7651428, 7898932 and 154 more]; MAPK3 [PMID 1330321, 1381507, 1835084, 3287375, 7535768, 7559390 and 1099 more].
MAP2K3 changes the state of MAPK13 [PMID 9790884, 10066767, 10201954, 11460167, 12217523, 12620219 and 23 more]; MAPK14 [PMID 7535770, 7592586, 7693711, 7839144, 7914033, 7997261 and 397 more].
MAP2K4 changes the state of MAPK10 [PMID 8878481, 9162092, 9362518, 10318845, 10748139, 11062067 and 69 more]; MAPK8 [PMID 7600581, 7600582, 7652575, 7839144, 7992057, 8137421 and 302 more]; MAPK9 [PMID 7600581, 7600582, 7992057, 8878481, 9162092, 9305638 and 123 more].
MAP2K6 changes the state of MAPK14 [PMID 7535770, 7592586, 7693711, 7839144, 7914033, 7997261 and 403 more].
MAP2K7 changes the state of MAPK8 [PMID 7839144, 8137421, 8878481, 9162092, 9312068, 9362518 and 250 more].
MAP3K1 changes the state of MAP2K4 [PMID 7600582, 7855889, 7992057, 7997270, 8631303, 8910292 and 21 more]; MAP2K7 [PMID 8974401, 9215629, 9312068, 9362518, 9384583, 9564042 and 10 more].
MAPK1 changes the state of ELK1 [PMID 7588619, 7889942, 8007980, 8262053, 8386592, 8477450 and 45 more]; ETS1 [PMID 8552081, 8761310, 9864370, 10358095, 11739801, 11782450 and 13 more]; JUN [PMID 1496019, 1922387, 7600582, 7737130, 7744008, 7992057 and 167 more]; STAT1 [PMID 9153303]; STAT3 [PMID 7543024, 9153303, 9305919, 9343414, 10521505, 10542198 and 187 more].
MAPK10 changes the state of JUN [PMID 7600582, 7992057, 9184210, 9305638, 9315636, 9407028 and 28 more]; STAT1, STAT3 [PMID 9153303].
MAPK14 changes the state of STAT3 [PMID 7543024, 8782827, 9153303, 9305919, 10201984, 10521505 and 189 more].
MAPK3 changes the state of ELK1 [PMID 7588619, 7889942, 8007980, 8262053, 8386592, 8477450 and 45 more]; ETS1 [PMID 8552081, 10358095, 11782450, 11948414, 15082862, 15572696 and 1 more]; JUN [PMID 1496019, 1922387, 7600582, 7737130, 7744008, 7992057 and 167 more]; STAT1 [PMID 7543024, 9153303, 10542198, 10645003, 10748192, 10792030 and 92 more]; STAT3 [PMID 7543024, 9153303, 9305919, 9343414, 10521505, 10542198 and 186 more].
MAPK8 changes the state of JUN [PMID 1496019, 1922387, 7600582, 7652575, 7737130, 7744008 and 198 more]; STAT1 [PMID 9153303]; STAT3 [PMID 7543024, 9153303, 9305919, 10521505, 10542198, 10660304 and 184 more].
MAPK9 changes the state of JUN [PMID 1496019, 1922387, 7486667, 7600582, 7737130, 7744008 and 178 more].
PDPK1 changes the state of AKT1 [PMID 7637810, 8524413, 8617294, 8978681, 9065430, 9094314 and 1405 more]; AKT3 [PMID 7637810, 9512493, 9736715, 10208883, 11406365, 12167717 and 22 more].
Each of PIK3C2A, PIK3C2B changes the state of AKT1, AKT2, AKT3, ARHGAP1, ARHGAP8, PRR5.
Each of PIK3C3, PIK3R2, PIK3R3 changes the state of AKT1, AKT3 [PMID 1374684, 1381348, 2466336, 2833705, 7543144, 7624799 and 115 more]; AKT2 [PMID 1374684, 1381348, 2466336, 2833705, 7543144, 7624799 and 120 more]; ARHGAP1, ARHGAP8, PRR5.
PIK3CA changes the state of AKT1 [PMID 1374684, 1381348, 1652056, 2466336, 2833705, 7543144 and 701 more]; AKT2 [PMID 1374684, 1381348, 1652056, 2466336, 2833705, 7543144 and 152 more]; AKT3 [PMID 1374684, 1381348, 1652056, 2466336, 2833705, 7543144 and 145 more]; ARHGAP1, ARHGAP8, PRR5.
Each of PIK3CB, PIK3CG changes the state of AKT1 [PMID 1374684, 1381348, 1652056, 2466336, 2833705, 7543144 and 185 more]; AKT2 [PMID 1374684, 1381348, 1652056, 2466336, 2833705, 7543144 and 149 more]; AKT3 [PMID 1374684, 1381348, 1652056, 2466336, 2833705, 7543144 and 144 more]; ARHGAP1, ARHGAP8, PRR5.
PIK3CD changes the state of AKT1, AKT3 [PMID 1372019, 1374684, 1381348, 2466336, 2833705, 7543144 and 120 more]; AKT2 [PMID 1372019, 1374684, 1381348, 2466336, 2833705, 7543144 and 125 more]; ARHGAP1, ARHGAP8, PRR5.
PIK3R1 changes the state of AKT1 [PMID 1372019, 1374684, 1381348, 1652056, 2466336, 2833705 and 1447 more]; AKT2 [PMID 1372019, 1374684, 1381348, 1652056, 2466336, 2833705 and 157 more]; AKT3 [PMID 1372019, 1374684, 1381348, 1652056, 2466336, 2833705 and 150 more]; ARHGAP1, ARHGAP8, PRR5.
RAC1 changes the state of CDC42, MAP3K4, RHOB, RHOC; MAP3K1 [PMID 7600581, 7600582, 7992057, 8910292, 9305638, 9487126 and 10 more]; PAK1 [PMID 8107774, 9764820, 10075701, 10559936, 10791986, 10793146 and 23 more]; PAK2 [PMID 7744004, 9535855, 10075701, 10975528, 11278486, 11804587 and 6 more]; PAK3 [PMID 10075701, 10975528, 11278486, 11804587, 12676796, 15800193 and 2 more]; RHOA [PMID 1374684, 1381348, 2466336, 2833705, 7543144, 7624799 and 135 more].
RAC2 changes the state of CDC42, MAP3K1, MAP3K4, PAK1, PAK2, PAK3, RHOB, RHOC; RHOA [PMID 1374684, 1381348, 2466336, 2833705, 7543144, 7624799 and 117 more].
RAC3 changes the state of CDC42, MAP3K1, MAP3K4, PAK1, PAK2, PAK3, RHOA, RHOB, RHOC.
RAF1 changes the state of MAP2K1 [PMID 1330321, 7565670, 7565795, 7706312, 7731720, 7731726 and 200 more]; MAP2K2 [PMID 7565670, 7565795, 7706312, 7731720, 7760801, 7760835 and 78 more].
RALA changes the state of EXOC2; PLD1, PLD2 [PMID 15980073].
RALB changes the state of EXOC2, PLD1, PLD2.
RALGDS changes the state of RALA [PMID 11889038, 15034142]; RALB.
Each of RGL1, RGL2 changes the state of RALA, RALB.
RHOA changes the state of RAC1 [PMID 9854026, 10640397, 10734086, 11150298, 12588974, 12810709 and 5 more]; RAC2, RAC3.
RPS6KA3 changes the state of SRF [PMID 8413226, 10716983].
SHC1 changes the state of HRAS [PMID 1371879, 1377053, 1379346, 1460037, 1532814, 1549362 and 245 more]; KRAS [PMID 1371879, 1377053, 1460037, 1532814, 1569084, 1604323 and 135 more]; NRAS [PMID 1371879, 1377053, 1460037, 1532814, 1569084, 1604323 and 131 more].
SOS1 changes the state of HRAS [PMID 1371879, 1377053, 1379346, 1460037, 1532814, 1549362 and 261 more]; KRAS [PMID 1371879, 1377053, 1460037, 1532814, 1569084, 1604323 and 153 more]; NRAS [PMID 1371879, 1377053, 1460037, 1532814, 1569084, 1604323 and 150 more].
SOS2 changes the state of HRAS [PMID 7513258, 7629138, 7731718, 8387483, 8479541, 8490966 and 25 more]; KRAS, NRAS [PMID 10446041, 11399424, 12461567, 15082862, 15110798, 15179030 and 10 more].
TIAM1 changes the state of RAC1 [PMID 7479768, 7627555, 7721814, 7753201, 7980444, 8276860 and 220 more]; RAC2 [PMID 7479768, 10847683, 11704860, 11919634, 14675773, 15023524 and 15 more]; RAC3 [PMID 11704860, 14675773, 18697831, 23255595, 25862245, 28356423].
AKT1 controls phosphorylation of GSK3A [PMID 8524413, 9478990, 10385529, 10716737, 11035810, 11085518 and 99 more]; GSK3B [PMID 7980435, 8524413, 8985174, 9478990, 9582355, 9712142 and 357 more].
AKT3 controls phosphorylation of GSK3A [PMID 9478990, 12668767, 18256540]; GSK3B [PMID 9478990, 12668767, 17478001, 17604717, 17988211, 18204489 and 1 more].
ARAF controls phosphorylation of MAP2K1 [PMID 7731726, 8131746, 8621729, 10206983, 10341237, 11042690 and 109 more]; MAP2K2 [PMID 10341237, 11752597, 12461567, 15082862, 15220003, 15541651 and 4 more].
BRAF controls phosphorylation of MAP2K1 [PMID 1330321, 7706312, 7731720, 7731726, 7760835, 7898932 and 151 more]; MAP2K2 [PMID 7706312, 7731720, 7760835, 7898932, 8223433, 8607979 and 93 more].
MAP2K1 controls phosphorylation of MAPK1 [PMID 1330321, 1381507, 7559390, 7651428, 7898932, 7992057 and 938 more]; MAPK3 [PMID 1330321, 1381507, 1835084, 7535768, 7559390, 7651428 and 1060 more].
MAP2K2 controls phosphorylation of MAPK1 [PMID 1330321, 1381507, 7559390, 7651428, 7898932, 7992057 and 110 more]; MAPK3 [PMID 1330321, 1381507, 1835084, 7535768, 7559390, 7651428 and 1059 more].
MAP2K3 controls phosphorylation of MAPK11 [PMID 7535770, 7592586, 8622669, 8636072, 8798750, 9169478 and 28 more]; MAPK12 [PMID 9790884, 11238375, 11460167, 12217523, 12620219, 14665666 and 3 more]; MAPK13 [PMID 9790884, 10066767, 10201954, 11460167, 12217523, 12620219 and 23 more]; MAPK14 [PMID 7535770, 7592586, 7693711, 7839144, 7914033, 7997261 and 397 more].
MAP2K4 controls phosphorylation of MAPK10 [PMID 8878481, 9162092, 9362518, 10318845, 10748139, 11062067 and 68 more]; MAPK8 [PMID 7600581, 7600582, 7652575, 7839144, 7992057, 8137421 and 301 more]; MAPK9 [PMID 7600581, 7600582, 7992057, 8878481, 9162092, 9305638 and 122 more].
MAP2K6 controls phosphorylation of MAPK11 [PMID 7535770, 7592586, 7693711, 8622669, 8633070, 8636072 and 35 more]; MAPK12 [PMID 7693711, 8633070, 8663524, 9430721, 9790884, 10066767 and 39 more]; MAPK13 [PMID 7693711, 8633070, 8663524, 9430721, 10066767, 10201954 and 28 more]; MAPK14 [PMID 7535770, 7592586, 7693711, 7839144, 7914033, 7997261 and 403 more].
MAP2K7 controls phosphorylation of MAPK10 [PMID 8878481, 9162092, 9362518, 10318845, 10748139, 11062067 and 53 more]; MAPK8 [PMID 7839144, 8137421, 8878481, 9162092, 9312068, 9362518 and 249 more]; MAPK9 [PMID 8878481, 9162092, 9362518, 10318845, 10748139, 11062067 and 94 more].
MAP3K1 controls phosphorylation of MAP2K3 [PMID 8663074, 8974401, 9639556, 9712898, 9786855, 11704645 and 4 more]; MAP2K4 [PMID 7600582, 7855889, 7992057, 7997270, 8631303, 8910292 and 21 more]; MAP2K6 [PMID 8663074, 8974401, 9362518, 9564042, 9639556, 9774977 and 14 more]; MAP2K7 [PMID 9312068, 9639556, 11306453, 14665666, 23312004, 24719451 and 2 more].
MAP3K4 controls phosphorylation of MAP2K3, MAP2K4, MAP2K7; MAP2K6 [PMID 8663074, 8974401, 9362518, 9564042, 9639556, 9774977 and 13 more].
MAP3K7CL controls phosphorylation of MAP2K3, MAP2K6.
MAPK1 controls phosphorylation of ELK1 [PMID 7588619, 7889942, 8007980, 8262053, 8386592, 8477450 and 42 more]; ETS1 [PMID 8552081, 8761310, 9864370, 10358095, 11739801, 11782450 and 12 more]; JUN [PMID 1496019, 1922387, 7600582, 7737130, 7744008, 7992057 and 160 more]; MAPKAPK2 [PMID 8846784, 12171911, 15271996, 15629715, 15632108, 16278218 and 31 more]; MAPKAPK3; RPS6KA1 [PMID 8387505, 9430688, 11335727, 11532940, 11544482, 12832467 and 27 more]; RPS6KA2 [PMID 9430688, 12832467, 16626623]; RPS6KA3 [PMID 9430688, 10856237, 12832467, 16626623, 16946300, 17785202 and 4 more]; RPS6KA6 [PMID 9430688, 12832467]; STAT1 [PMID 9153303]; STAT3 [PMID 7543024, 9153303, 9305919, 9343414, 10521505, 10542198 and 186 more].
MAPK10 controls phosphorylation of ATF2 [PMID 10878576, 12110590, 19647037]; ELK1; JUN [PMID 7600582, 7992057, 9184210, 9305638, 9315636, 9407028 and 28 more]; STAT1, STAT3 [PMID 9153303].
MAPK11 controls phosphorylation of ATF2 [PMID 7535770, 7737129, 7737130, 7824938, 7839144, 10085140 and 80 more]; ELK1; STAT1, STAT3 [PMID 9153303].
MAPK12 controls phosphorylation of ATF2 [PMID 7535770, 7737129, 7737130, 7824938, 9317150, 9670022 and 70 more]; ELK1; STAT1, STAT3 [PMID 9153303].
MAPK13 controls phosphorylation of ATF2 [PMID 11274345, 12700180, 14665666, 16644098]; ELK1; STAT1, STAT3 [PMID 9153303].
MAPK14 controls phosphorylation of ATF2 [PMID 7535770, 7737129, 7737130, 7824938, 7839144, 9763608 and 84 more]; ELK1 [PMID 8262053, 8688081, 8887554, 9130707, 10637505, 11145955 and 23 more]; STAT1 [PMID 7543024, 9153303, 10201984, 10542198, 10645003, 10748192 and 93 more]; STAT3 [PMID 7543024, 8782827, 9153303, 9305919, 10201984, 10521505 and 188 more].
MAPK3 controls phosphorylation of ELK1 [PMID 7588619, 7889942, 8007980, 8262053, 8386592, 8477450 and 42 more]; ETS1 [PMID 8552081, 10358095, 11782450, 11948414, 15572696, 20534573]; JUN [PMID 1496019, 1922387, 7600582, 7737130, 7744008, 7992057 and 160 more]; MAPKAPK2, MAPKAPK3; RPS6KA1 [PMID 8387505, 9430688, 11335727, 11532940, 11544482, 11583116 and 81 more]; RPS6KA2 [PMID 9430688, 12832467, 16626623]; RPS6KA3 [PMID 9430688, 10856237, 12832467, 16626623, 18156174]; RPS6KA6 [PMID 9430688, 12832467]; STAT1 [PMID 7543024, 9153303, 10542198, 10645003, 10748192, 10792030 and 92 more]; STAT3 [PMID 7543024, 9153303, 9305919, 9343414, 10521505, 10542198 and 186 more].
MAPK8 controls phosphorylation of ATF2 [PMID 7535770, 7737129, 7737130, 7824938, 9169478, 9317150 and 81 more]; ELK1 [PMID 8586671]; JUN [PMID 1496019, 1922387, 7600582, 7652575, 7737130, 7744008 and 188 more]; STAT1 [PMID 9153303]; STAT3 [PMID 7543024, 9153303, 9305919, 10521505, 10542198, 10660304 and 183 more].
MAPK9 controls phosphorylation of ATF2 [PMID 7535770, 7737129, 7737130, 7824938, 7839144, 9317150 and 82 more]; ELK1; JUN [PMID 1496019, 1922387, 7486667, 7600582, 7737130, 7744008 and 178 more]; STAT1 [PMID 9153303]; STAT3 [PMID 7543024, 9153303, 9305919, 10521505, 10542198, 10660304 and 183 more].
MAPKAPK2 controls phosphorylation of SRF [PMID 1547771, 8413226, 10318869, 11859076, 12660819, 12684542 and 7 more].
MAPKAPK3 controls phosphorylation of SRF.
Each of PAK1, PAK2, PAK3 controls phosphorylation of MAPK10, MAPK8, MAPK9.
PDPK1 controls phosphorylation of AKT1 [PMID 7637810, 8524413, 8617294, 8978681, 9065430, 9094314 and 1399 more]; AKT3 [PMID 9512493, 10208883, 11406365, 12169433, 15456405, 15734146 and 16 more].
RAF1 controls phosphorylation of MAP2K1 [PMID 1330321, 7706312, 7731720, 7731726, 7760835, 7898932 and 163 more]; MAP2K2 [PMID 7706312, 7731720, 7760835, 7898932, 8223433, 8607979 and 39 more].
Each of RPS6KA1, RPS6KA2, RPS6KA6 controls phosphorylation of JUN, SRF.
RPS6KA3 controls phosphorylation of JUN; SRF [PMID 8413226].
1-phosphatidyl-1D-myo-inositol 4,5-bisphosphate is consumed under control of PIK3C2A, PIK3C2B, PIK3C3; PIK3CA [PMID 2174051, 7624799, 7713498, 8246984, 9113989, 10508235 and 13 more]; PIK3CB [PMID 2174051, 7624799, 7713498, 8246984, 9113989, 10508235 and 14 more]; PIK3CD [PMID 2174051, 7624799, 7713498, 8246984, 9113989, 10508235 and 12 more]; PIK3CG [PMID 2174051, 7624799, 7713498, 8246984, 9113989, 12507995 and 2 more]; PIK3R1 [PMID 2174051, 7624799, 7713498, 8246984, 9113989, 12507995 and 3 more]; PIK3R2 [PMID 2174051, 7624799, 7713498, 8246984, 9113989, 12507995 and 1 more]; PIK3R3 [PMID 2174051, 7624799, 7713498, 8246984, 9113989, 11752399 and 3 more].
1-phosphatidyl-1D-myo-inositol 4,5-bisphosphate is used to produce 1-phosphatidyl-1D-myo-inositol 3,4,5-trisphosphate [PMID 10508235, 11406365, 12461567, 13678960, 15653324, 15734146 and 11 more].
Each of PIK3C2A, PIK3C3 controls production of 1-phosphatidyl-1D-myo-inositol 3,4,5-trisphosphate.
PIK3C2B controls production of 1-phosphatidyl-1D-myo-inositol 3,4,5-trisphosphate [PMID 10551845].
PIK3CA controls production of 1-phosphatidyl-1D-myo-inositol 3,4,5-trisphosphate [PMID 10508235, 10551845, 11406365, 12461567, 13678960, 15653324 and 7 more].
PIK3CB controls production of 1-phosphatidyl-1D-myo-inositol 3,4,5-trisphosphate [PMID 8246984, 10508235, 10551845, 11406365, 11752399, 11916960 and 9 more].
PIK3CD controls production of 1-phosphatidyl-1D-myo-inositol 3,4,5-trisphosphate [PMID 9113989, 10508235, 11406365, 12461567, 13678960, 15653324 and 6 more].
PIK3CG controls production of 1-phosphatidyl-1D-myo-inositol 3,4,5-trisphosphate [PMID 7624799, 12507995, 16476736].
PIK3R1 controls production of 1-phosphatidyl-1D-myo-inositol 3,4,5-trisphosphate [PMID 10551845, 13678960, 19036708].
PIK3R2 controls production of 1-phosphatidyl-1D-myo-inositol 3,4,5-trisphosphate [PMID 9113989].
PIK3R3 controls production of 1-phosphatidyl-1D-myo-inositol 3,4,5-trisphosphate [PMID 8246984, 11752399, 11916960].
Found in complexes with one another: GRB2, SHC1, SOS1 [PMID 7556090, 8112292, 9489702, 9716598, 11071869, 11377828 and 7 more].
Found in complexes with one another: GRB2, SHC1, SOS2 [PMID 11377828, 15220003, 15689573, 16621671, 16998536, 17097148 and 1 more].

Genes (79): AKT1, AKT2, AKT3, ARAF, ARHGAP1, ARHGAP8, ATF2, BRAF, CDC42, ELK1, ETS1, EXOC2, GRB2, GSK3A, GSK3B, HRAS, JUN, KRAS, MAP2K1, MAP2K2, MAP2K3, MAP2K4, MAP2K6, MAP2K7, MAP3K1, MAP3K4, MAP3K7CL, MAPK1, MAPK10, MAPK11, MAPK12, MAPK13, MAPK14, MAPK3, MAPK8, MAPK9, MAPKAPK2, MAPKAPK3, NRAS, PAK1, PAK2, PAK3, PDPK1, PIK3C2A, PIK3C2B, PIK3C3, PIK3CA, PIK3CB, PIK3CD, PIK3CG, PIK3R1, PIK3R2, PIK3R3, PLD1, PLD2, PRR5, RAC1, RAC2, RAC3, RAF1, RALA, RALB, RALGDS, RGL1, RGL2, RHOA, RHOB, RHOC, RPS6KA1, RPS6KA2, RPS6KA3, RPS6KA6, SHC1, SOS1, SOS2, SRF, STAT1, STAT3, TIAM1
Small molecules (2): 1-phosphatidyl-1D-myo-inositol 3,4,5-trisphosphate; 1-phosphatidyl-1D-myo-inositol 4,5-bisphosphate

Pathway: Ras Pathway